Lipid IV(A) biosynthesis in Neisseria meningitidis serogroup C (strain 053442)

Class: Glycolipid biosynthesis

Sub-pathway: lipid IV(A) from (3R)-3-hydroxytetradecanoyl-[acyl-carrier-protein] and UDP-N-acetyl-alpha-D-glucosamine
Step 1 of 6: Acyl-[acyl-carrier-protein]--UDP-N-acetylglucosamine O-acyltransferase, gene lpxA (NMCC_1974), UniProt A9M3T0, EC 2.3.1.129
  a (3R)-hydroxyacyl-[ACP] + UDP-N-acetyl-alpha-D-glucosamine = a UDP-3-O-[(3R)-3-hydroxyacyl]-N-acetyl-alpha-D-glucosamine + holo-[ACP] [RHEA:67812]
  Location: Cytoplasm
  Evidence for the pathway: by sequence model
Step 2 of 6: UDP-3-O-acyl-N-acetylglucosamine deacetylase, gene lpxC (NMCC_0020), UniProt A9LZR8, EC 3.5.1.108
  a UDP-3-O-[(3R)-3-hydroxyacyl]-N-acetyl-alpha-D-glucosamine + H2O = a UDP-3-O-[(3R)-3-hydroxyacyl]-alpha-D-glucosamine + acetate [RHEA:67816]
  Cofactors: Zn(2+)
  Function: Catalyzes the hydrolysis of UDP-3-O-myristoyl-N-acetylglucosamine to form UDP-3-O-myristoylglucosamine and acetate, the committed step in lipid A biosynthesis.
  Evidence for the pathway: by sequence model
Step 4 of 6: UDP-2,3-diacylglucosamine hydrolase, gene lpxH (NMCC_0485), UniProt A9M211, EC 3.6.1.54
  UDP-2-N,3-O-bis[(3R)-3-hydroxytetradecanoyl]-alpha-D-glucosamine + H2O = 2-N,3-O-bis[(3R)-3-hydroxytetradecanoyl]-alpha-D-glucosaminyl 1-phosphate + UMP + 2 H(+) [RHEA:25213]
  Cofactors: Mn(2+)
  Location: Cell inner membrane; Peripheral membrane protein; Cytoplasmic side
  Evidence for the pathway: by sequence model
Step 6 of 6: Tetraacyldisaccharide 4'-kinase, gene lpxK (NMCC_0626), UniProt A9M2V4, EC 2.7.1.130
  a lipid A disaccharide + ATP = a lipid IVA + ADP + H(+) [RHEA:67840]
  Evidence for the pathway: by sequence model
